EC 2.5.1.63, adenosyl-fluoride synthase (SABIO-RK enzyme)
Other names: S-adenosyl-L-methionine:fluoride adenosyltransferase; fluorinase
Class: Transferases > Transferring alkyl or aryl groups, other than methyl groups > Transferring alkyl or aryl groups, other than methyl groups

Reactions measured:
- F- + S-Adenosyl-L-methionine <-> L-Methionine + 5'-Fluoro-5'-deoxyadenosine